Organism: Saccharomyces cerevisiae S288C
Source: Gene Ontology annotations (SGD)

Targets (1):
- STE2 (S000001868), alpha-factor pheromone receptor STE2: target of DNA-binding transcription factor activity, direct assay, PMID 2558054

Regulon: STE12 regulon
Regulator gene: S000001126, homeodomain family transcription factor STE12
